Triprolidine
Oryctolagus cuniculus, Comparative Toxicogenomics Database, MeSH D014311

Interactions in context:
- Triprolidine binds to and results in decreased activity of HRH1 protein (PMID 12714356)
